rhcgl1 (ZFIN:ZDB-GENE-060209-2)
Organism: Danio rerio
Type: Gene Ontology causal activity model

Annotated activities:
- rhcgl1 acts causally upstream of or within ammonium transmembrane transport [PMID 21832207]
- rhcgl1 acts causally upstream of or within sodium ion transport [PMID 21832207]